Reaction class: C1b-C1c:*-C1a:C1y+O1a-C1y+O1a
KEGG reaction class RC03408 (atom-type changes at the reaction centre, the different atoms and the matched atoms)

## Substrate-product pairs
* Gentamicin X2 / Antibiotic G-418

## Reactions
* Methylcobalamin + Gentamicin X2 + S-Adenosyl-L-methionine <=> Vitamin B12 + Antibiotic G-418 + 5'-Deoxyadenosine + L-Methionine (R11294)
* Gentamicin X2 + 2 S-Adenosyl-L-methionine + Reduced acceptor <=> Antibiotic G-418 + 5'-Deoxyadenosine + L-Methionine + S-Adenosyl-L-homocysteine + Acceptor (R13180)

## Pathways
* Neomycin, kanamycin and gentamicin biosynthesis (rn00524)
* Biosynthesis of secondary metabolites (rn01110)

## Orthologs
* gentamicin X2 methyltransferase [EC:2.1.1.390] (K20594)
